# PSME3
Organism: Homo sapiens

Complexes listed under this subunit:
- PA28gamma complex: PSME3 x7 [CORUM, PDB; PMID 9325261; PDB:7yqd, PDB:7yqc]